Reactions and enzymes of one metabolic pathway
1. dimethylsulfide + menaquinone + H2O = dimethylsulfoxide + menaquinol
   enzyme: respiratory dimethylsulfoxide reductase (EC 1.8.5.3) [Escherichia coli K-12 dmsA]
   note: natural substrates
   ids: MetaCyc DIMESULFREDUCT-RXN; BRENDA BR49539
2. formate + menaquinone = CO2 + menaquinol
   enzyme: formate dehydrogenase-N (EC 1.17.5.3) [Escherichia coli K-12 fdnG]
   note: natural substrates
   ids: MetaCyc FORMATEDEHYDROG-RXN; BRENDA BS402645
Gene names in square brackets are Swiss-Prot proteins with that EC number.

Pathway: formate to dimethyl sulfoxide electron transfer (MetaCyc pathway; reactions matched in BKMS-react)